ECM binds to integrins on the cell membrane; upon mechanical stimulation, integrins transition to the activated state
Tumor microenvironment and mechanotransduction pathways: Novel targets and new directions for cancer therapy. Xinjie Zhang, et al. Mechanobiol Med. 2026 Jun;4(2). PMC13122221, F3

A ECM binds to integrins on the cell membrane; upon mechanical stimulation, integrins transition to the activated state. Activated integrins recruit molecules including Talin, FAK, and Paxillin. This recruitment further activates RhoA/Rock, which drives cytoskeletal remodeling and ultimately promotes cell proliferation. Simultaneously, it triggers the PI3K/AKT pathway (which in turn activates mTOR) and directly regulates YAP/TAZ, collectively facilitating angiogenesis. 3B Integrins adopt a bent conformation and stay in an inactive state, thereby being unable to initiate the above-described signal transduction cascades. Created with BioGDP.com.35
